MNXR109186: R04879

Reaction: formyl-L-isoglutamine (MNXM5757) + H2O (WATER) = isoglutamine (MNXM59402)
Not balanced or not checked.
Compounds:
- formyl-L-isoglutamine (MNXM5757; metacycM:FORMYL-ISOGLUTAMINE), C6H9N2O4, charge -1, SMILES NC(=O)[C@H](CCC(=O)[O-])NC=O
- H2O (WATER; mnx:WATER), H2O, charge 0, SMILES [H]O[H]
- isoglutamine (MNXM59402; chebi:21305), C5H10N2O3, charge 0, SMILES NC(=O)C(N)CCC(=O)O

The same reaction in each source database:
- KEGG R04879: Formylisoglutamine + H2O <=> Isoglutamine
- ModelSEED rxn11630 (R04879): H2O + Formylisoglutamine = Isoglutamine
